Pentose phosphate pathway in Borrelia hermsii (strain HS1 / DAH)

Class: Carbohydrate degradation

Sub-pathway: D-ribose 5-phosphate from D-ribulose 5-phosphate (non-oxidative stage)
Step 1 of 1: Ribose-5-phosphate isomerase A, gene rpiA (BH0657), UniProt B2S100, EC 5.3.1.6
  aldehydo-D-ribose 5-phosphate = D-ribulose 5-phosphate [RHEA:14657]
  Evidence for the pathway: by sequence model
